# tetradecanoyl-CoA:glycylpeptide N-tetradecanoyltransferase
KEGG reaction R03992

Equation:
Tetradecanoyl-CoA + N-Terminal-glycyl-[protein] <=> CoA + N-Terminal-N-tetradecanoylglycyl-[protein]

Compounds:
  CoA (C00010, C21H36N7O16P3S)
  N-Terminal-glycyl-[protein] (C02038, C2H5NO2(C2H2NOR)n)
  Tetradecanoyl-CoA (C02593, C35H62N7O17P3S)
  N-Terminal-N-tetradecanoylglycyl-[protein] (C03881, C16H31NO3(C2H2NOR)n)

Substrate-product pairs:
  CoA / Tetradecanoyl-CoA (RC00004)
  N-Terminal-glycyl-[protein] / N-Terminal-N-tetradecanoylglycyl-[protein] (RC00096)

Enzymes:
  glycylpeptide N-tetradecanoyltransferase (EC 2.3.1.97)

Cross-references:
  RHEA: 15524
